Il6
Organism: Mus musculus
Protein name: Interleukin-6

Receptors in cell-cell communication lists:
Il6ra (Interleukin-6 receptor subunit alpha): listed by Baccin 2020, Cain 2020, CellTalkDB, ConnectomeDB2025, Ding 2016, NicheNet v1, OmniPath ligrecextra, Skelly 2018, Yuzwa 2016; inferred from the human pair; Interleukin; secreted ligand; curators' verdict: correct; PMID 31924653, 12829785, 14557255, 3136546
Il6st (Interleukin-6 receptor subunit beta): listed by Baccin 2020, Cain 2020, CellTalkDB, ConnectomeDB2025, Ding 2016, NicheNet v1, OmniPath ligrecextra, Skelly 2018, Yuzwa 2016; inferred from the human pair; stimulation; Interleukin; secreted ligand; curators' verdict: correct; PMID 30648776, 9694899, 15895091, 14557255, 17145710, 36930708, 3136546, 19715447, 12829785, 2788034, 7744001, 8293462, 18775332, 8702737, 1995637, 11251120
F3 (Tissue factor): listed by Cain 2020, LIANA mouse consensus, Skelly 2018
Hrh1 (Histamine H1 receptor): listed by LIANA mouse consensus, NicheNet v1; predicted
Il6ra+Il6st: listed by CellChatDB v2, LIANA mouse consensus; IL6 signalling; secreted signaling; KEGG: mmu04060
A0A0R4J088: listed by OmniPath ligrecextra; PMID 32196115
Cd5 (T-cell surface glycoprotein CD5): listed by ConnectomeDB2025; PMID 27096320
Cntfr (Ciliary neurotrophic factor receptor subunit alpha): listed by NicheNet v1; predicted
Egfr (Epidermal growth factor receptor): listed by CellTalkDB; PMID 9162741
Erbb2 (Receptor tyrosine-protein kinase erbB-2): listed by NicheNet v1; predicted
Fcgr4 (Low affinity immunoglobulin gamma Fc region receptor III-A): listed by LIANA mouse consensus
Lifr (Leukemia inhibitory factor receptor): listed by NicheNet v1; predicted
Musk (Muscle, skeletal receptor tyrosine-protein kinase): listed by LIANA mouse consensus